Organism: Streptococcus pneumoniae (strain P1031)

Sub-pathway: acetyl-CoA from acetate
Step 1 of 2: Acetate kinase, gene ackA (SPP_2080), UniProt C1CMZ0, EC 2.7.2.1
  acetate + ATP = acetyl phosphate + ADP [RHEA:11352]
  Cofactors: Mg(2+), Mn(2+)
  Location: Cytoplasm
  Evidence for the pathway: by sequence model

Pathway: acetyl-CoA biosynthesis (metabolic intermediate biosynthesis) in Streptococcus pneumoniae (strain P1031).
